GDP-mycosamine (cpd34102) in ModelSEED biochemistry

formula C16H25N6O14P2, charge -1, mass 587.353; SMILES C[C@H]1O[C@H](OP(=O)([O-])OP(=O)([O-])OC[C@H]2O[C@@H](n3cnc4c(=O)[nH]c(N)nc43)[C@H](O)[C@@H]2O)[C@@H](O)[C@@H]([NH3+])[C@@H]1O; InChIKey NTKQEVHDGWNXHS-GCLYWQDASA-M

MetaCyc CPD-17206

Formed in:
- H+ + Aminated-Amine-Donors + GDP-3-dehydro-6-deoxy-alpha-D-mannose <=> Deaminated-Amine-Donors + GDP-mycosamine (rxn48567)
Consumed in:
- demycosaminyl-candicidin D + GDP-mycosamine <=> GDP + H+ + FR-008-III (rxn42549)
- demycosaminyl-nystatin + GDP-mycosamine <=> GDP + H+ + Nystatin A1 (rxn44701)